MNXR163780: luteothin monooxygenase

Reaction: 2 a reduced ferredoxin [iron-sulfur] cluster (MNXM169) + 2 H(+) (MNXM1) + O2 (MNXM735438) + (7R)-7-Hydroxyluteothin (MNXM814735) = 2 an oxidized ferredoxin [iron-sulfur] cluster (MNXM178) + aureothin (MNXM735985) + 2 H2O (WATER)
Mass and charge balanced.
Compounds:
- a reduced ferredoxin [iron-sulfur] cluster (MNXM169; metacycM:Reduced-ferredoxins), Fe2S2*8, charge 1, SMILES [*][*][Fe+2]1([*][*])[S-2][Fe+3]([*][*])([*][*])[S-2]1
- H(+) (MNXM1; mnx:PROTON), H, charge 1, SMILES [H+]
- O2 (MNXM735438; chebi:15379), O2, charge 0, SMILES O=O
- (7R)-7-Hydroxyluteothin (MNXM814735; keggC:C22080), C22H25NO6, charge 0, SMILES COC1=C(C)C(=O)C(C)=C([C@H](O)C/C(C)=C/C(C)=C/C2=CC=C([N+](=O)[O-])C=C2)O1
- an oxidized ferredoxin [iron-sulfur] cluster (MNXM178; metacycM:Oxidized-ferredoxins), Fe2S2*8, charge 2, SMILES [*][*][Fe+3]1([*][*])[S-2][Fe+3]([*][*])([*][*])[S-2]1
- aureothin (MNXM735985; chebi:80024), C22H23NO6, charge 0, SMILES COC1=C(C)C(=O)C(C)=C([C@H]2C/C(=C/C(C)=C/C3=CC=C([N+](=O)[O-])C=C3)CO2)O1
- H2O (WATER; mnx:WATER), H2O, charge 0, SMILES [H]O[H]
EC numbers: 1.14.15.37 (luteothin monooxygenase)

The same reaction in each source database:
- KEGG R12326: (7R)-7-Hydroxyluteothin + 2 Reduced ferredoxin + Oxygen + 2 H+ <=> Aureothin + 2 Oxidized ferredoxin + 2 H2O
- MetaCyc RXN-20212: (7R)-7-hydroxyluteothin + dioxygen + 2 a reduced ferredoxin [iron-sulfur] cluster + 2 H+ => aureothin + 2 H2O + 2 an oxidized ferredoxin [iron-sulfur] cluster
